tepoxalin
Ovis, Comparative Toxicogenomics Database, MeSH C073135

Tepoxalin results in decreased activity of protein:
- PTGS1 (PMID 7775455)
